Automatic matches of the figure's words to Homo sapiens gene names (unchecked): OXT, PTEN, IRS1, IRS2, MTOR

Caption: Schematic illustration of the mechanisms by which oxytocin (OXT) improves glycemic control, lowers free fatty acids (FFAs), and enhances glucose and lipid metabolism. OXT activates the PI3K/AKT signaling pathway by up-regulating the expression of IR, IRS1, IRS2, PI3K, and AKT, which in turn stimulate glucose uptake (via increased GLUT4 expression) and suppress lipolysis. Additionally, OXT up-regulates AMPK expression, thereby promoting cellular glucose uptake, glycolysis, and lipid oxidation. GLUT4: Glucose transporter type 4; IR: insulin receptor; IRS1: insulin receptor substrate 1; IRS2: insulin receptor substrate 2; PI3K: phosphatidylinositol 3-kinase; PIP3: phosphatidylinositol (3,4,5)-trisphosphate; PTEN: phosphatase and tensin homolog; AKT: Akt kinase or protein kinase B; AMPK: adenosine monophosphate (AMP)-activated protein kinase; mTOR: mammalian target of rapamycin
Paper: Efficacy and Mechanisms of Action of Oxytocin in NA/STZ-induced Diabetic Wistar Rats: Roles of Adipocytokines, PI3K/AKT, and AMPK Signaling Pathways. TAREK M. ALI, et al. In Vivo. 2025;39(6). PMC12588225, F9
Pathway figure: The mechanisms by which oxytocin (OXT) improves glycemic control, lowers free fatty acids (FFAs), and enhances glucose and lipid metabolism
